Compound: dITP
KEGG compound C01345
Also called: 2'-Deoxyinosine-5'-triphosphate; 2'-Deoxyinosine 5'-triphosphate

[Properties]
* Formula: C10H15N4O13P3
* Exact mass: 491.9848
* Mol weight: 492.17

[Reactions]
* ATP + dIDP <=> ADP + dITP (R03530, EC 2.7.4.6)
* dITP + H2O <=> 2'-Deoxyinosine 5'-phosphate + Diphosphate (R03531, EC 3.6.1.66)

[Pathways]
* Purine metabolism (map00230)
* Nucleotide metabolism (map01232)

[Cross-references]
* PubChem: 4550
* ChEBI: 28807
* PDB-CCD: Y43[PDBj]
* NIKKAJI: J322.120B
